PRC2-independent transcriptional activation by EZH2 in cancer
Diverse involvement of EZH2 in cancer epigenetics. Pamela Völkel, et al. Am J Transl Res. 2015;7(2):175-193. PMC4399085, F3

PRC2-independent transcriptional activation by EZH2 in cancer. A. In ER-positive breast cancer cells, EZH2 interacts with β-catenin and ER, and functionally enhances gene expression. B. In ER-negative breast cancer cells, EZH2 interacts with RELA/RELB to stimulate NF-κB target gene expression. C. In colorectal cancer cells, EZH2 forms a complex with β-catenin and PAF to promote transcription. D. In castration-resistant prostate cancer, AKT1-mediated phosphorylation of EZH2 at serine 21 allows EZH2 to interact with the AR at target genes to activate transcription. The AKT pathway then acts as a molecular switch changing EZH2 function from a chromatin silencer to a transcriptional co-activator of the AR. This transcriptional activation function is methyltransferase activity-dependent. E. AKT1-mediated phosphorylation of EZH2 at serine 21 also facilitates STAT3 methylation and activation in glioblastoma stem cells. ER: estrogen receptor; TCF: T-cell factor; AR: androgen receptor; PAF: PCNA-associated factor; RNA Polase: RNA polymerase II.

Text mining of the figure suggests these Homo sapiens genes: EZH2, CTNNB1, RELA, RELB, EED, SUZ12, AR, RBBP4, STAT3
